Published model iMP429_fixed: Tyrosine, Tryptophan, and Phenylalanine Metabolism
Organism: an organism that the file does not name
15 reactions and 18 genes.
The model file names no subsystems; reactions are grouped by the subsystem or pathway that their identifiers have in BiGG, VMH, KEGG or MetaCyc, so a group may be only a fragment of its pathway.

1. 3-deoxy-D-arabino-heptulosonate 7-phosphate synthetase (DDPA), EC 2.5.1.54
   D-Erythrose 4-phosphate + H2O + Phosphoenolpyruvate => 2-Dehydro-3-deoxy-D-arabino-heptonate 7-phosphate + phosphate  (cytosol)
   Genes: stu0641 or stu1728 or stu1729

2. 3 dehydroquinate synthase (DHQS), EC 4.2.3.4
   2-Dehydro-3-deoxy-D-arabino-heptonate 7-phosphate => 3-Dehydroquinate + phosphate  (cytosol)
   Genes: stu0640

3. indole 3 glycerol phosphate synthase (IGPS), EC 4.1.1.48
   1-(2-Carboxyphenylamino)-1-deoxy-D-ribulose 5-phosphate + H+ => C'-(3-Indolyl)-glycerol 3-phosphate + CO2 + H2O  (cytosol)
   Genes: stu1590

4. tryptophan synthase indoleglycerol phosphate (TRPS1), EC 4.2.1.20
   C'-(3-Indolyl)-glycerol 3-phosphate + L-Serine => Glyceraldehyde 3-phosphate + H2O + L-Tryptophan  (cytosol)
   Genes: stu1588 and stu1587

5. phenylalanine transaminase (PHETA1), EC 2.6.1.1, 2.6.1.5, 2.6.1.57
   2-Oxoglutarate + L-Phenylalanine <=> L-Glutamate + Phenylpyruvate  (cytosol)
   Genes: stu0817 or stu0026

6. tyrosine transaminase (TYRTA), EC 2.6.1.1, 2.6.1.5, 2.6.1.57
   2-Oxoglutarate + L-Tyrosine <=> 3-(4-Hydroxyphenyl)pyruvate + L-Glutamate  (cytosol)
   Genes: stu0817 or stu0026

7. shikimate dehydrogenase (SHK3Dr), EC 1.1.1.25, 1.1.1.282
   3-Dehydroshikimate + H+ + NADPH <=> NADP+ + Shikimate  (cytosol)
   Genes: stu0639

8. shikimate kinase (SHKK), EC 2.7.1.71
   ATP(4-) + Shikimate => ADP + H+ + Shikimate 5-phosphate  (cytosol)
   Genes: stu0646

9. 3 phosphoshikimate 1 carboxyvinyltransferase (PSCVT), EC 2.5.1.19
   Phosphoenolpyruvate + Shikimate 5-phosphate <=> 5-O-(1-Carboxyvinyl)-3-phosphoshikimate + phosphate  (cytosol)
   Genes: stu0645

10. chorismate synthase (CHORS), EC 4.2.3.5
   5-O-(1-Carboxyvinyl)-3-phosphoshikimate => chorismate + phosphate  (cytosol)
   Genes: stu0641 or stu1728 or stu1729

11. anthranilate synthase (ANS), EC 4.1.3.27
   chorismate + L-Glutamine => Anthranilate + L-Glutamate + H+ + pyruvate  (cytosol)
   Genes: stu1593 and stu1592

12. anthranilate phosphoribosyltransferase (ANPRT), EC 2.4.2.18
   Anthranilate + 5-Phospho-alpha-D-ribose 1-diphosphate => Diphosphate + N-(5-Phospho-D-ribosyl)anthranilate  (cytosol)
   Genes: stu1591

13. chorismate mutase (CHORM), EC 5.4.99.5
   chorismate => Prephenate  (cytosol)
   Genes: stu1181

14. prephenate dehydrogenase (PPND), EC 1.3.1.12
   NAD+ + Prephenate => 3-(4-Hydroxyphenyl)pyruvate + CO2 + NADH  (cytosol)
   Genes: stu0642

15. prephenate dehydratase (PPNDH), EC 4.2.1.51, 4.2.1.91
   H+ + Prephenate => CO2 + H2O + Phenylpyruvate  (cytosol)
   Genes: stu0647

Genes: stu1591, stu1593, stu1592, stu1181, stu0641, stu1728, stu1729, stu0640, stu1590, stu0817, stu0026, stu0642, stu0647, stu0645, stu0639, stu0646, stu1588, stu1587